Brain-derived neurotrophic factor in autoimmune inflammatory diseases (Review)
Brain-derived neurotrophic factor in autoimmune inflammatory diseases (Review). Ningning Wang, et al. Exp Ther Med. 2021 Nov;22(5):1292. PMC8461510, F1

BDNF signaling pathway. BDNF signaling via TrkB and p75NTR is complex. Activation of TrkB-FL by mature BDNF classically leads to activation of PLCγ and both the ERK pathway and the PI3K/Akt pathway promote cell proliferation and survival. In addition, TrkB may act through the NFκB pathway. In contrast to TrkB-FL, the truncated TrkB-T1 may be both inhibitory and activating via RhoA and PKC, resulting in cytoskeletal remodeling, gene modulation and other effects. The low-affinity p75NTR, when activated by mature BDNF, typically activates the pathway including TrkB-FL, but importantly, it may be inhibited via either the JNK or Akt pathways. This is particularly the case when p75NTR is activated by pro-BDNF and forms a ternary complex with the adaptor protein sortilin. BDNF, brain-derived neurotrophic factor; TrkB-FL, tyrosine kinase B full-length; PLC, phospholipase C; PKC, protein kinase C; NTR, neurotrophin receptor; CREB, C-response binding element; RhoA, ras homolog gene family, member A.

Candidate Homo sapiens genes, from OCR of the figure and alias matching: RHOA, BDNF, BDNF-AS, PRRT2, PRKCA, PRKCB, PRKCD, PRKCE, PRKCG, PRKCH, PRKCI, PRKCQ, PRKCZ, PRKD3, PLCG1, PLCG2, EPHB2, MAPK1, MAPK3, CREB1, CREB3, CREB5, CREB3L1, CREB3L2, CREB3L3, CREB3L4, CREM, ATF1, ATF2, PIK3CA, PIK3CB, PIK3CD, PIK3CG, PIK3R3, PIK3R4, PIK3R5, PIK3R6, PIK3R1, PIK3R2, AKT1, AKT2, AKT3, NFKB1, RELA, RELB, REL, NFKB2, NGFR, MAPK8, MAPK9, MAPK10
